MNXR170342: reaction in the MetaNetX namespace

Reaction: holo-[4-hydroxyphenylalkanoate synthase] + 4-hydroxybenzoyl-5'-AMP = 4-hydroxyphenyl-[4-hydroxyphenylalkanoate synthase] + AMP
Not balanced or not checked.
Compounds:
- holo-[4-hydroxyphenylalkanoate synthase] (MNXM1090505; rheaG:12684)
- 4-hydroxybenzoyl-5'-AMP (MNXM146972; chebi:86435), C17H17N5O9P, charge -1, SMILES NC1=NC=NC2=C1N=CN2[C@@H]1O[C@H](COP(=O)([O-])OC(=O)C2=CC=C(O)C=C2)[C@@H](O)[C@H]1O
- 4-hydroxyphenyl-[4-hydroxyphenylalkanoate synthase] (MNXM1090794; rheaG:13969)
- AMP (MNXM728294; chebi:456215), C10H12N5O7P, charge -2, SMILES NC1=NC=NC2=C1N=CN2[C@@H]1O[C@H](COP(=O)([O-])[O-])[C@@H](O)[C@H]1O

The same reaction in each source database:
- Rhea 54700: 4-hydroxybenzoyl-5'-AMP + holo-[4-hydroxyphenylalkanoate synthase] = 4-hydroxyphenyl-[4-hydroxyphenylalkanoate synthase] + AMP + H(+)
